SRPK1: innate immunity interactions
Curated in InnateDB. Organism: Homo sapiens.

- IKBKG interacts with SRPK1 (physical association). protein array, PMID 20098747
- Phosphorylation of AHCYL1 by SRPK1 (phosphorylation reaction; SRPK1 as enzyme, AHCYL1 as enzyme target). protein kinase assay, PMID 23602568
- Phosphorylation of VANGL1 by SRPK1 (phosphorylation reaction; SRPK1 as enzyme, VANGL1 as enzyme target). protein kinase assay, PMID 23602568
- Phosphorylation of ECM1 by SRPK1 (phosphorylation reaction; SRPK1 as enzyme, ECM1 as enzyme target). protein kinase assay, PMID 23602568
- Phosphorylation of LCE3D by SRPK1 (phosphorylation reaction; SRPK1 as enzyme, LCE3D as enzyme target). protein kinase assay, PMID 23602568
- Phosphorylation of LAMC1 by SRPK1 (phosphorylation reaction; SRPK1 as enzyme, LAMC1 as enzyme target). protein kinase assay, PMID 23602568
- Phosphorylation of PDPK1 by SRPK1 (phosphorylation reaction; SRPK1 as enzyme, PDPK1 as enzyme target). protein kinase assay, PMID 23602568
- Phosphorylation of ESRRG by SRPK1 (phosphorylation reaction; SRPK1 as enzyme, ESRRG as enzyme target). protein kinase assay, PMID 23602568
- Phosphorylation of ODF3L2 by SRPK1 (phosphorylation reaction; SRPK1 as enzyme, ODF3L2 as enzyme target). protein kinase assay, PMID 23602568
- Phosphorylation of FLOT1 by SRPK1 (phosphorylation reaction; SRPK1 as enzyme, FLOT1 as enzyme target). protein kinase assay, PMID 23602568
- Phosphorylation of MAPK12 by SRPK1 (phosphorylation reaction; SRPK1 as enzyme, MAPK12 as enzyme target). protein kinase assay, PMID 23602568
- Phosphorylation of POLR2E by SRPK1 (phosphorylation reaction; SRPK1 as enzyme, POLR2E as enzyme target). protein kinase assay, PMID 23602568
- Phosphorylation of PPIA by SRPK1 (phosphorylation reaction; SRPK1 as enzyme, PPIA as enzyme target). protein kinase assay, PMID 23602568
- Phosphorylation of SLAIN2 by SRPK1 (phosphorylation reaction; SRPK1 as enzyme, SLAIN2 as enzyme target). protein kinase assay, PMID 23602568
- Phosphorylation of GABARAPL1 by SRPK1 (phosphorylation reaction; SRPK1 as enzyme, GABARAPL1 as enzyme target). protein kinase assay, PMID 23602568
- Phosphorylation of PDGFRA by SRPK1 (phosphorylation reaction; SRPK1 as enzyme, PDGFRA as enzyme target). protein kinase assay, PMID 23602568
- Phosphorylation of SETD3 by SRPK1 (phosphorylation reaction; SRPK1 as enzyme, SETD3 as enzyme target). protein kinase assay, PMID 23602568
- Phosphorylation of FLT1 by SRPK1 (phosphorylation reaction; SRPK1 as enzyme, FLT1 as enzyme target). protein kinase assay, PMID 23602568
- Phosphorylation of PFN1 by SRPK1 (phosphorylation reaction; SRPK1 as enzyme, PFN1 as enzyme target). protein kinase assay, PMID 23602568
- Phosphorylation of LIMK1 by SRPK1 (phosphorylation reaction; SRPK1 as enzyme, LIMK1 as enzyme target). protein kinase assay, PMID 23602568
- Phosphorylation of UBE2E2 by SRPK1 (phosphorylation reaction; SRPK1 as enzyme, UBE2E2 as enzyme target). protein kinase assay, PMID 23602568
- Phosphorylation of APEX1 by SRPK1 (phosphorylation reaction; SRPK1 as enzyme, APEX1 as enzyme target). protein kinase assay, PMID 23602568
- Phosphorylation of MAGEB1 by SRPK1 (phosphorylation reaction; SRPK1 as enzyme, MAGEB1 as enzyme target). protein kinase assay, PMID 23602568
- Phosphorylation of UBD by SRPK1 (phosphorylation reaction; SRPK1 as enzyme, UBD as enzyme target). protein kinase assay, PMID 23602568
- Phosphorylation of DDX47 by SRPK1 (phosphorylation reaction; SRPK1 as enzyme, DDX47 as enzyme target). protein kinase assay, PMID 23602568
- Phosphorylation of GABARAP by SRPK1 (phosphorylation reaction; SRPK1 as enzyme, GABARAP as enzyme target). protein kinase assay, PMID 23602568
- Phosphorylation of CHUK by SRPK1 (phosphorylation reaction; SRPK1 as enzyme, CHUK as enzyme target). protein kinase assay, PMID 23602568
- Phosphorylation of SREK1 by SRPK1 (phosphorylation reaction; SRPK1 as enzyme, SREK1 as enzyme target). protein kinase assay, PMID 23602568
- Phosphorylation of HIRIP3 by SRPK1 (phosphorylation reaction; SRPK1 as enzyme, HIRIP3 as enzyme target). protein kinase assay, PMID 23602568
- Phosphorylation of CDK7 by SRPK1 (phosphorylation reaction; SRPK1 as enzyme, CDK7 as enzyme target). protein kinase assay, PMID 23602568
- Phosphorylation of TAF1B by SRPK1 (phosphorylation reaction; SRPK1 as enzyme, TAF1B as enzyme target). protein kinase assay, PMID 23602568
- Phosphorylation of ZNF321P by SRPK1 (phosphorylation reaction; SRPK1 as enzyme, ZNF321P as enzyme target). protein kinase assay, PMID 23602568
- Phosphorylation of MRPS11 by SRPK1 (phosphorylation reaction; SRPK1 as enzyme, MRPS11 as enzyme target). protein kinase assay, PMID 23602568
- Phosphorylation of RBM23 by SRPK1 (phosphorylation reaction; SRPK1 as enzyme, RBM23 as enzyme target). protein kinase assay, PMID 23602568
- Phosphorylation of VDR by SRPK1 (phosphorylation reaction; SRPK1 as enzyme, VDR as enzyme target). protein kinase assay, PMID 23602568
- Phosphorylation of LINC00312 by SRPK1 (phosphorylation reaction; SRPK1 as enzyme, LINC00312 as enzyme target). protein kinase assay, PMID 23602568
- Phosphorylation of SPATS2 by SRPK1 (phosphorylation reaction; SRPK1 as enzyme, SPATS2 as enzyme target). protein kinase assay, PMID 23602568
- Phosphorylation of NUDT21 by SRPK1 (phosphorylation reaction; SRPK1 as enzyme, NUDT21 as enzyme target). protein kinase assay, PMID 23602568
- Phosphorylation of CHEK2 by SRPK1 (phosphorylation reaction; SRPK1 as enzyme, CHEK2 as enzyme target). protein kinase assay, PMID 23602568
- Phosphorylation of FAM124A by SRPK1 (phosphorylation reaction; SRPK1 as enzyme, FAM124A as enzyme target). protein kinase assay, PMID 23602568
- Phosphorylation of CAMK2D by SRPK1 (phosphorylation reaction; SRPK1 as enzyme, CAMK2D as enzyme target). protein kinase assay, PMID 23602568
- Phosphorylation of CHERP by SRPK1 (phosphorylation reaction; SRPK1 as enzyme, CHERP as enzyme target). protein kinase assay, PMID 23602568
- Phosphorylation of OCEL1 by SRPK1 (phosphorylation reaction; SRPK1 as enzyme, OCEL1 as enzyme target). protein kinase assay, PMID 23602568
- Phosphorylation of EPB41L4A by SRPK1 (phosphorylation reaction; SRPK1 as enzyme, EPB41L4A as enzyme target). protein kinase assay, PMID 23602568
- Phosphorylation of PTK2 by SRPK1 (phosphorylation reaction; SRPK1 as enzyme, PTK2 as enzyme target). protein kinase assay, PMID 23602568
- Phosphorylation of KCNN2 by SRPK1 (phosphorylation reaction; SRPK1 as enzyme, KCNN2 as enzyme target). protein kinase assay, PMID 23602568
- Phosphorylation of CBX5 by SRPK1 (phosphorylation reaction; SRPK1 as enzyme, CBX5 as enzyme target). protein kinase assay, PMID 23602568
- Phosphorylation of HNRNPA1 by SRPK1 (phosphorylation reaction; SRPK1 as enzyme, HNRNPA1 as enzyme target). protein kinase assay, PMID 23602568
- Phosphorylation of EIF3M by SRPK1 (phosphorylation reaction; SRPK1 as enzyme, EIF3M as enzyme target). protein kinase assay, PMID 23602568
- Phosphorylation of NSRP1 by SRPK1 (phosphorylation reaction; SRPK1 as enzyme, NSRP1 as enzyme target). protein kinase assay, PMID 23602568
- Phosphorylation of PHF7 by SRPK1 (phosphorylation reaction; SRPK1 as enzyme, PHF7 as enzyme target). protein kinase assay, PMID 23602568
- Phosphorylation of SFMBT1 by SRPK1 (phosphorylation reaction; SRPK1 as enzyme, SFMBT1 as enzyme target). protein kinase assay, PMID 23602568
- Phosphorylation of SERPINB10 by SRPK1 (phosphorylation reaction; SRPK1 as enzyme, SERPINB10 as enzyme target). protein kinase assay, PMID 23602568
- Phosphorylation of SLC4A1AP by SRPK1 (phosphorylation reaction; SRPK1 as enzyme, SLC4A1AP as enzyme target). protein kinase assay, PMID 23602568
- Phosphorylation of ALKBH3 by SRPK1 (phosphorylation reaction; SRPK1 as enzyme, ALKBH3 as enzyme target). protein kinase assay, PMID 23602568
- Phosphorylation of NOVA1 by SRPK1 (phosphorylation reaction; SRPK1 as enzyme, NOVA1 as enzyme target). protein kinase assay, PMID 23602568
- Phosphorylation of RBMS2 by SRPK1 (phosphorylation reaction; SRPK1 as enzyme, RBMS2 as enzyme target). protein kinase assay, PMID 23602568
- Phosphorylation of LUC7L2 by SRPK1 (phosphorylation reaction; SRPK1 as enzyme, LUC7L2 as enzyme target). protein kinase assay, PMID 23602568
- Phosphorylation of ZMYND11 by SRPK1 (phosphorylation reaction; SRPK1 as enzyme, ZMYND11 as enzyme target). protein kinase assay, PMID 23602568
- Phosphorylation of CDKL3 by SRPK1 (phosphorylation reaction; SRPK1 as enzyme, CDKL3 as enzyme target). protein kinase assay, PMID 23602568
- Phosphorylation of H2AFY by SRPK1 (phosphorylation reaction; SRPK1 as enzyme, H2AFY as enzyme target). protein kinase assay, PMID 23602568
- Phosphorylation of CDC42EP3 by SRPK1 (phosphorylation reaction; SRPK1 as enzyme, CDC42EP3 as enzyme target). protein kinase assay, PMID 23602568
- Phosphorylation of EPHA3 by SRPK1 (phosphorylation reaction; SRPK1 as enzyme, EPHA3 as enzyme target). protein kinase assay, PMID 23602568
- Phosphorylation of ERBB2 by SRPK1 (phosphorylation reaction; SRPK1 as enzyme, ERBB2 as enzyme target). protein kinase assay, PMID 23602568
- Phosphorylation of SRSF7 by SRPK1 (phosphorylation reaction; SRPK1 as enzyme, SRSF7 as enzyme target). protein kinase assay, PMID 23602568
- Phosphorylation of ZRSR2 by SRPK1 (phosphorylation reaction; SRPK1 as enzyme, ZRSR2 as enzyme target). protein kinase assay, PMID 23602568
- Phosphorylation of KRR1 by SRPK1 (phosphorylation reaction; SRPK1 as enzyme, KRR1 as enzyme target). protein kinase assay, PMID 23602568
- Phosphorylation of WDR55 by SRPK1 (phosphorylation reaction; SRPK1 as enzyme, WDR55 as enzyme target). protein kinase assay, PMID 23602568
- Phosphorylation of ARGLU1 by SRPK1 (phosphorylation reaction; SRPK1 as enzyme, ARGLU1 as enzyme target). protein kinase assay, PMID 23602568
- Phosphorylation of PAK4 by SRPK1 (phosphorylation reaction; SRPK1 as enzyme, PAK4 as enzyme target). protein kinase assay, PMID 23602568
- Phosphorylation of DUSP6 by SRPK1 (phosphorylation reaction; SRPK1 as enzyme, DUSP6 as enzyme target). protein kinase assay, PMID 23602568
- Phosphorylation of ADPRH by SRPK1 (phosphorylation reaction; SRPK1 as enzyme, ADPRH as enzyme target). protein kinase assay, PMID 23602568
- Phosphorylation of ARHGAP26 by SRPK1 (phosphorylation reaction; SRPK1 as enzyme, ARHGAP26 as enzyme target). protein kinase assay, PMID 23602568
- Phosphorylation of DHX8 by SRPK1 (phosphorylation reaction; SRPK1 as enzyme, DHX8 as enzyme target). protein kinase assay, PMID 23602568
- Phosphorylation of KIAA1841 by SRPK1 (phosphorylation reaction; SRPK1 as enzyme, KIAA1841 as enzyme target). protein kinase assay, PMID 23602568
- Phosphorylation of PELI1 by SRPK1 (phosphorylation reaction; SRPK1 as enzyme, PELI1 as enzyme target). protein kinase assay, PMID 23602568
- Phosphorylation of LARP1 by SRPK1 (phosphorylation reaction; SRPK1 as enzyme, LARP1 as enzyme target). protein kinase assay, PMID 23602568
- Phosphorylation of CRHR1 by SRPK1 (phosphorylation reaction; SRPK1 as enzyme, CRHR1 as enzyme target). protein kinase assay, PMID 23602568
- Phosphorylation of FKBP3 by SRPK1 (phosphorylation reaction; SRPK1 as enzyme, FKBP3 as enzyme target). protein kinase assay, PMID 23602568
- Phosphorylation of SEC23B by SRPK1 (phosphorylation reaction; SRPK1 as enzyme, SEC23B as enzyme target). protein kinase assay, PMID 23602568
- Phosphorylation of MAPKAPK5 by SRPK1 (phosphorylation reaction; SRPK1 as enzyme, MAPKAPK5 as enzyme target). protein kinase assay, PMID 23602568
- Phosphorylation of USP39 by SRPK1 (phosphorylation reaction; SRPK1 as enzyme, USP39 as enzyme target). protein kinase assay, PMID 23602568
- Phosphorylation of KPTN by SRPK1 (phosphorylation reaction; SRPK1 as enzyme, KPTN as enzyme target). protein kinase assay, PMID 23602568
- Phosphorylation of SUDS3 by SRPK1 (phosphorylation reaction; SRPK1 as enzyme, SUDS3 as enzyme target). protein kinase assay, PMID 23602568
- Phosphorylation of RPS6KB2 by SRPK1 (phosphorylation reaction; SRPK1 as enzyme, RPS6KB2 as enzyme target). protein kinase assay, PMID 23602568
- Phosphorylation of SRSF1 by SRPK1 (phosphorylation reaction; SRPK1 as enzyme, SRSF1 as enzyme target). protein kinase assay, PMID 23602568
- Phosphorylation of ZNF514 by SRPK1 (phosphorylation reaction; SRPK1 as enzyme, ZNF514 as enzyme target). protein kinase assay, PMID 23602568
- Phosphorylation of CLK4 by SRPK1 (phosphorylation reaction; SRPK1 as enzyme, CLK4 as enzyme target). protein kinase assay, PMID 23602568
- Phosphorylation of CIAO1 by SRPK1 (phosphorylation reaction; SRPK1 as enzyme, CIAO1 as enzyme target). protein kinase assay, PMID 23602568
- Phosphorylation of YPEL2 by SRPK1 (phosphorylation reaction; SRPK1 as enzyme, YPEL2 as enzyme target). protein kinase assay, PMID 23602568
- Phosphorylation of SNRNP70 by SRPK1 (phosphorylation reaction; SRPK1 as enzyme, SNRNP70 as enzyme target). protein kinase assay, PMID 23602568
- Phosphorylation of KCNAB1 by SRPK1 (phosphorylation reaction; SRPK1 as enzyme, KCNAB1 as enzyme target). protein kinase assay, PMID 23602568
- Phosphorylation of RSRC2 by SRPK1 (phosphorylation reaction; SRPK1 as enzyme, RSRC2 as enzyme target). protein kinase assay, PMID 23602568
- Phosphorylation of RSRC1 by SRPK1 (phosphorylation reaction; SRPK1 as enzyme, RSRC1 as enzyme target). protein kinase assay, PMID 23602568
- Phosphorylation of ARL6IP4 by SRPK1 (phosphorylation reaction; SRPK1 as enzyme, ARL6IP4 as enzyme target). protein kinase assay, PMID 23602568
- Phosphorylation of NCK2 by SRPK1 (phosphorylation reaction; SRPK1 as enzyme, NCK2 as enzyme target). protein kinase assay, PMID 23602568
- Phosphorylation of ASXL1 by SRPK1 (phosphorylation reaction; SRPK1 as enzyme, ASXL1 as enzyme target). protein kinase assay, PMID 23602568
- Phosphorylation of KPNA2 by SRPK1 (phosphorylation reaction; SRPK1 as enzyme, KPNA2 as enzyme target). protein kinase assay, PMID 23602568
- Phosphorylation of ARHGAP12 by SRPK1 (phosphorylation reaction; SRPK1 as enzyme, ARHGAP12 as enzyme target). protein kinase assay, PMID 23602568
- Phosphorylation of FAM76B by SRPK1 (phosphorylation reaction; SRPK1 as enzyme, FAM76B as enzyme target). protein kinase assay, PMID 23602568
- Phosphorylation of MAP1LC3A by SRPK1 (phosphorylation reaction; SRPK1 as enzyme, MAP1LC3A as enzyme target). protein kinase assay, PMID 23602568
- Phosphorylation of TRA2B by SRPK1 (phosphorylation reaction; SRPK1 as enzyme, TRA2B as enzyme target). protein kinase assay, PMID 23602568
- Phosphorylation of TRIM65 by SRPK1 (phosphorylation reaction; SRPK1 as enzyme, TRIM65 as enzyme target). protein kinase assay, PMID 23602568
- Phosphorylation of AMMECR1L by SRPK1 (phosphorylation reaction; SRPK1 as enzyme, AMMECR1L as enzyme target). protein kinase assay, PMID 23602568
- Phosphorylation of FGF12 by SRPK1 (phosphorylation reaction; SRPK1 as enzyme, FGF12 as enzyme target). protein kinase assay, PMID 23602568
- Phosphorylation of ZNF444 by SRPK1 (phosphorylation reaction; SRPK1 as enzyme, ZNF444 as enzyme target). protein kinase assay, PMID 23602568
- Phosphorylation of RBM39 by SRPK1 (phosphorylation reaction; SRPK1 as enzyme, RBM39 as enzyme target). protein kinase assay, PMID 23602568
- Phosphorylation of AURKC by SRPK1 (phosphorylation reaction; SRPK1 as enzyme, AURKC as enzyme target). protein kinase assay, PMID 23602568
- Phosphorylation of LUC7L by SRPK1 (phosphorylation reaction; SRPK1 as enzyme, LUC7L as enzyme target). protein kinase assay, PMID 23602568
- Phosphorylation of PELI2 by SRPK1 (phosphorylation reaction; SRPK1 as enzyme, PELI2 as enzyme target). protein kinase assay, PMID 23602568
- Phosphorylation of SRSF6 by SRPK1 (phosphorylation reaction; SRPK1 as enzyme, SRSF6 as enzyme target). protein kinase assay, PMID 23602568
- Phosphorylation of RIMS4 by SRPK1 (phosphorylation reaction; SRPK1 as enzyme, RIMS4 as enzyme target). protein kinase assay, PMID 23602568
- Phosphorylation of SRSF8 by SRPK1 (phosphorylation reaction; SRPK1 as enzyme, SRSF8 as enzyme target). protein kinase assay, PMID 23602568
- Phosphorylation of RBM8A by SRPK1 (phosphorylation reaction; SRPK1 as enzyme, RBM8A as enzyme target). protein kinase assay, PMID 23602568
- Phosphorylation of CLK1 by SRPK1 (phosphorylation reaction; SRPK1 as enzyme, CLK1 as enzyme target). protein kinase assay, PMID 23602568
- Phosphorylation of STAU1 by SRPK1 (phosphorylation reaction; SRPK1 as enzyme, STAU1 as enzyme target). protein kinase assay, PMID 23602568
- Phosphorylation of AURKA by SRPK1 (phosphorylation reaction; SRPK1 as enzyme, AURKA as enzyme target). protein kinase assay, PMID 23602568
- Phosphorylation of IFIT5 by SRPK1 (phosphorylation reaction; SRPK1 as enzyme, IFIT5 as enzyme target). protein kinase assay, PMID 23602568
- Phosphorylation of NXT2 by SRPK1 (phosphorylation reaction; SRPK1 as enzyme, NXT2 as enzyme target). protein kinase assay, PMID 23602568
- Phosphorylation of WDR69 by SRPK1 (phosphorylation reaction; SRPK1 as enzyme, WDR69 as enzyme target). protein kinase assay, PMID 23602568
- Phosphorylation of NKAP by SRPK1 (phosphorylation reaction; SRPK1 as enzyme, NKAP as enzyme target). protein kinase assay, PMID 23602568
- Phosphorylation of MAPK14 by SRPK1 (phosphorylation reaction; SRPK1 as enzyme, MAPK14 as enzyme target). protein kinase assay, PMID 23602568
- Phosphorylation of OR6B3 by SRPK1 (phosphorylation reaction; SRPK1 as enzyme, OR6B3 as enzyme target). protein kinase assay, PMID 23602568
- Phosphorylation of SRSF3 by SRPK1 (phosphorylation reaction; SRPK1 as enzyme, SRSF3 as enzyme target). protein kinase assay, PMID 23602568
- Phosphorylation of PPIL1 by SRPK1 (phosphorylation reaction; SRPK1 as enzyme, PPIL1 as enzyme target). protein kinase assay, PMID 23602568
- Phosphorylation of MST4 by SRPK1 (phosphorylation reaction; SRPK1 as enzyme, MST4 as enzyme target). protein kinase assay, PMID 23602568
- Phosphorylation of MBNL3 by SRPK1 (phosphorylation reaction; SRPK1 as enzyme, MBNL3 as enzyme target). protein kinase assay, PMID 23602568
- Phosphorylation of MRPL43 by SRPK1 (phosphorylation reaction; SRPK1 as enzyme, MRPL43 as enzyme target). protein kinase assay, PMID 23602568
- Phosphorylation of TFEB by SRPK1 (phosphorylation reaction; SRPK1 as enzyme, TFEB as enzyme target). protein kinase assay, PMID 23602568
- Phosphorylation of FHL1 by SRPK1 (phosphorylation reaction; SRPK1 as enzyme, FHL1 as enzyme target). protein kinase assay, PMID 23602568
- Phosphorylation of SPANXN4 by SRPK1 (phosphorylation reaction; SRPK1 as enzyme, SPANXN4 as enzyme target). protein kinase assay, PMID 23602568
- Phosphorylation of CSAG1 by SRPK1 (phosphorylation reaction; SRPK1 as enzyme, CSAG1 as enzyme target). protein kinase assay, PMID 23602568
- Phosphorylation of ASAH1 by SRPK1 (phosphorylation reaction; SRPK1 as enzyme, ASAH1 as enzyme target). protein kinase assay, PMID 23602568
- Phosphorylation of CLIC5 by SRPK1 (phosphorylation reaction; SRPK1 as enzyme, CLIC5 as enzyme target). protein kinase assay, PMID 23602568
- Phosphorylation of SRPK3 by SRPK1 (phosphorylation reaction; SRPK1 as enzyme, SRPK3 as enzyme target). protein kinase assay, PMID 23602568
- Phosphorylation of NSMCE4A by SRPK1 (phosphorylation reaction; SRPK1 as enzyme, NSMCE4A as enzyme target). protein kinase assay, PMID 23602568
- Phosphorylation of HMGN3 by SRPK1 (phosphorylation reaction; SRPK1 as enzyme, HMGN3 as enzyme target). protein kinase assay, PMID 23602568
- Phosphorylation of SRSF10 by SRPK1 (phosphorylation reaction; SRPK1 as enzyme, SRSF10 as enzyme target). protein kinase assay, PMID 23602568
- Phosphorylation of SRSF12 by SRPK1 (phosphorylation reaction; SRPK1 as enzyme, SRSF12 as enzyme target). protein kinase assay, PMID 23602568
- Phosphorylation of DNAJC8 by SRPK1 (phosphorylation reaction; SRPK1 as enzyme, DNAJC8 as enzyme target). protein kinase assay, PMID 23602568
- Phosphorylation of HBS1L by SRPK1 (phosphorylation reaction; SRPK1 as enzyme, HBS1L as enzyme target). protein kinase assay, PMID 23602568
- Phosphorylation of PRPF38A by SRPK1 (phosphorylation reaction; SRPK1 as enzyme, PRPF38A as enzyme target). protein kinase assay, PMID 23602568
- Phosphorylation of ZRANB2 by SRPK1 (phosphorylation reaction; SRPK1 as enzyme, ZRANB2 as enzyme target). protein kinase assay, PMID 23602568
- ZRSR2 interacts with SRPK1 (physical association). anti tag coimmunoprecipitation, epithelial cell, embryonic kidney cell line, PMID 26186194